Pathway figure: Cytokine-mediated signaling in T-cell lymphoma metabolic reprogramming
Paper: Role of cytokine in malignant T-cell metabolism and subsequent alternation in T-cell tumor microenvironment. Megha Yadav, et al. Front Oncol. 2023;13(10):1235711. PMC10513393, F5
Automatic matches of the figure's words to Homo sapiens gene names (unchecked): IL21R, IL23R, MTOR

Caption: Role of cytokine-mediated signaling in T-cell lymphoma metabolic reprogramming. TGF-β, an anti-inflammatory cytokine, inhibits T lymphoma cell glycolysis whereas IL-7 signaling promotes glycolysis through upregulation of Glut1 expression. With a similar role in antioxidant production, IL-15- and IL-21-mediated signaling plays an important role in oxidative phosphorylation along with mitochondrial biogenesis inside the T-lymphoma cells. IL-15- and IL-21-mediated signaling induces the mTOR pathway and subsequent alternation of T-lymphoma cell metabolism. In addition to promoting the growth of Th17 helper cells, IL-1β also induces the mTOR pathway. Although IL-2 promotes mTOR activity in both CD4+T cell and CD8+ T cell through different pathways, in CD8+ T cell, IL-2 induces mTOR through PDK whereas in CD4+ T cell, IL-2 induces mTOR through activation of the PI3/Akt pathway. Upregulation in amino acid intake by T-cell lymphoma cells is promoted through overexpression of SLC7A5.
